Organisms with evidence: Bombyx mori
Source: MetaCyc
The source copy stores no step order; order and directions below are inferred from shared metabolites.

Steps:
1. palmitoyl-CoA + 2 ferrocytochrome b5 + oxygen + 2 H+ => (11Z)-hexadecenoyl-CoA + 2 ferricytochrome b5 + 2 H2O (EC 1.14.19.5)
   enzyme: palmitoyl-CoA 11-(Z) desaturase, gene not recorded (protein acyl-CoA 11-desaturase)
   enzyme: palmitoyl-CoA 11-desaturase [Bombyx mori], encoded by Bmpgdesat1 (BGIBMGA011563)
2. (11Z)-hexadecenoyl-CoA + a reduced unknown electron carrier + oxygen => (10E,12Z)-10,12-hexadecadienoyl-CoA + an oxidized unknown electron carrier + 2 H2O (EC 1.14.19.15)
   enzyme: (11Z)-hexadecenoyl-CoA conjugase [Bombyx mori], encoded by Bmpgdesat1 (BGIBMGA011563)
3. (10E,12Z)-10,12-hexadecadienoate + 2 NADPH + 3 H+ => bombykol + 2 NADP+ + H2O (EC 1.2.1.-)
   enzyme: (10E,12Z)-10,12-hexadecadienoyl-CoA reductase [Bombyx mori], encoded by FAR (Q7YTA9)

Genes (2): Bmpgdesat1, FAR

The pathway described above is: bombykol biosynthesis

Identifier: PWY-7423
Synonyms: (E; Z)-10,12-hexadecadien-1-ol biosynthesis
Pathway class: Hormone, Neurotransmitter, and Signaling Molecule Biosynthesis; Metabolic Clusters
Expected taxonomic range: Lepidoptera
Key reactions: (10E,12Z)-10,12-hexadecadienoate reductase
